Source: MetaCyc pathway diagram

Processes:
1. his => ammonium + urocanate
   catalysed by: HutH (needs or is activated by urocanate, 3,5-dihydro-5-methylidene-4H-imidazol-4-one) (inhibited by urocanate); HutH; histidase
2. urocanate + H2O => 4-imidazolone-5-propanoate
   catalysed by: HutU (needs or is activated by NAD+, urocanate) (inhibited by phenylhydrazine, hydrogen cyanide, succinate, hydroxylamine, borohydride, fumarate, 3-(1H-imidazol-1-yl)propanoate)
3. A(H2) + O2 + H2O + 4-imidazolone-5-propanoate => formate + A + 4-oxoglutaramate + ammonium
4. 4-oxoglutaramate + H2O => 2-oxoglutarate + ammonium
5. H2O + 4-imidazolone-5-propanoate => formyl-L-isoglutamine
6. formyl-L-isoglutamine + H2O => formate + L-isoglutamine
7. 4-imidazolone-5-propanoate + O2 + H2O => hydantoin-5-propanoate + hydrogen peroxide
   catalysed by: 4-imidazolone-5-propionate oxidase (needs or is activated by FAD) (inhibited by atabrine, hydrogen cyanide)
8. 4-imidazolone-5-propanoate + H2O => N-formimino-L-glutamate
   catalysed by: imidazole propionase (inhibited by p-chloromercuribenzoate, hydroxylamine, semicarbazide); HutI

The pathway described above is: L-histidine degradation VI

Identifier: HISHP-PWY
